TRNA-queuosine biosynthesis in Acidovorax sp. (strain JS42)

Class: tRNA modification

Member: NADPH-dependent 7-cyano-7-deazaguanine reductase, gene queF (Ajs_3294), UniProt A1WAZ1, EC 1.7.1.13
  7-aminomethyl-7-carbaguanine + 2 NADP(+) = 7-cyano-7-carbaguanine + 2 NADPH + 3 H(+) [RHEA:13409]
  Location: Cytoplasm
  Evidence for the pathway: by sequence model
Member: Queuine tRNA-ribosyltransferase, gene tgt (Ajs_3870), UniProt A1WCK2, EC 2.4.2.29
  7-aminomethyl-7-carbaguanine + guanosine(34) in tRNA = 7-aminomethyl-7-carbaguanosine(34) in tRNA + guanine [RHEA:24104]
  Cofactors: Zn(2+)
  Evidence for the pathway: by sequence model
